Alternate Carbon Metabolism in Escherichia coli str. K-12 substr. W3110
Subsystem of iEC1372_W3110, a genome-scale metabolic model of Escherichia coli str. K-12 substr. W3110. It holds 201 reactions and 176 genes.
The model file names no subsystems; reactions are grouped by the subsystem or pathway that their identifiers have in BiGG, VMH, KEGG or MetaCyc, so a group may be only a fragment of its pathway.

1. 3-hydroxycinnamate hydroxylase (3HCINNMH), EC 1.14.13.127
   3-hydroxycinnamic acid + H+ + NADH + O2 → 2,3-dihydroxicinnamic acid + H2O + NAD+  (cytosol)
   Genes: mhpA

2. 2,3-dihydroxycinnamate 1,2-dioxygenase (DHCINDO), EC 1.13.11.16
   2,3-dihydroxicinnamic acid + O2 → H+ + 2-hydroxy-6-ketononatrienedioate  (cytosol)
   Genes: mhpB

3. 2-hydroxy-6-ketononotrienedioate hydrolase (HKNTDH), EC 3.7.1.14
   H2O + 2-hydroxy-6-ketononatrienedioate → Fumarate + H+ + 2-Oxopent-4-enoate  (cytosol)
   Genes: Y7U_RS01800

4. 2-oxopent-4-enoate hydratase (OP4ENH), EC 4.2.1.80
   H2O + 2-Oxopent-4-enoate → 4-Hydroxy-2-oxopentanoate  (cytosol)
   Genes: Y7U_RS01805

5. 4-hydroxy-2-oxopentanoate aldolase (HOPNTAL), EC 4.1.3.39, 4.1.2.n4
   4-Hydroxy-2-oxopentanoate → Acetaldehyde + Pyruvate  (cytosol)
   Genes: Y7U_RS01815

6. Aldehyde dehydrogenase (acetaldehyde, NAD) (ALDD2x), EC 1.2.1.3, 1.2.1.5
   Acetaldehyde + H2O + NAD+ → Acetate + 2 H+ + NADH  (cytosol)
   Genes: Y7U_RS06825

7. Aldehyde dehydrogenase (acetaldehyde, NADP) (ALDD2y), EC 1.2.1.4, 1.2.1.-, 1.2.1.5
   Acetaldehyde + H2O + NADP+ → Acetate + 2 H+ + NADPH  (cytosol)
   Genes: Y7U_RS19185

8. 2-dehydro-3-deoxy-6-phosphogalactonate aldolase (DDPGALA), EC 4.1.2.21, 4.1.2.55
   2-Dehydro-3-deoxy-D-galactonate 6-phosphate ⇌ Glyceraldehyde 3-phosphate + Pyruvate  (cytosol)
   Genes: Y7U_RS18620

9. Tagatose-bisphosphate aldolase (TGBPA), EC 4.1.2.40
   D-Tagatose 1,6-biphosphate ⇌ Dihydroxyacetone phosphate + Glyceraldehyde 3-phosphate  (cytosol)
   Genes: (Y7U_RS16230 and kbaY) or (Y7U_RS10945 and gatY)

10. L-fuculose 1-phosphate aldolase (FCLPA), EC 4.1.2.17
   L-Fuculose 1-phosphate ⇌ Dihydroxyacetone phosphate + L-Lactaldehyde  (cytosol)
   Genes: Y7U_RS14230 or Y7U_RS14550

11. Glycerol-3-phosphate dehydrogenase (NADP) (G3PD2), EC 1.1.1.94
   Glycerol 3-phosphate + NADP+ ⇌ Dihydroxyacetone phosphate + H+ + NADPH  (cytosol)
   Genes: Y7U_RS19075

12. Rhamnulose-1-phosphate aldolase (RMPA), EC 4.1.2.19
   L-Rhamnulose 1-phosphate ⇌ Dihydroxyacetone phosphate + L-Lactaldehyde  (cytosol)
   Genes: Y7U_RS17535

13. Lactaldehyde dehydrogenase (LCADi), EC 1.2.1.22
   H2O + L-Lactaldehyde + NAD+ → 2 H+ + L-Lactate + NADH  (cytosol)
   Genes: Y7U_RS07435

14. Lacaldehyde reductase (S-propane-1,2-diol forming) (LCARS), EC 1.1.1.77
   H+ + L-Lactaldehyde + NADH ⇌ (S)-Propane-1,2-diol + NAD+  (cytosol)
   Genes: Y7U_RS14545

15. Methylisocitrate lyase (MCITL2), EC 4.1.3.30
   Methylisocitrate ⇌ Pyruvate + Succinate  (cytosol)
   Genes: prpB

16. Propanoyl-CoA: succinate CoA-transferase (PPCSCT), EC 2.8.3.1
   Propanoyl-CoA + Succinate → Propionate (n-C3:0) + Succinyl-CoA  (cytosol)
   Genes: Y7U_RS15160

17. Acetate-CoA ligase (ADP-forming) (ACCOAL), EC 6.2.1.13
   ATP + CoA + Propionate (n-C3:0) → ADP + Phosphate + Propanoyl-CoA  (cytosol)
   Genes: Y7U_RS21155

18. Phosphate acetyltransferase (PTA2), EC 2.3.1.8, 2.3.1.222
   Phosphate + Propanoyl-CoA → CoA + Propanoyl phosphate  (cytosol)
   Genes: Y7U_RS12035

19. Propionate kinase (PPAKr), EC 2.7.2.15
   ADP + Propanoyl phosphate ⇌ ATP + Propionate (n-C3:0)  (cytosol)
   Genes: Y7U_RS16155

20. 2-methylcitrate synthase (MCITS), EC 2.3.3.5
   H2O + Oxaloacetate + Propanoyl-CoA → 2-Methylcitrate + CoA + H+  (cytosol)
   Genes: Y7U_RS01720

21. 2-methylcitrate dehydratase (MCITD), EC 4.2.1.79
   2-Methylcitrate → Cis-2-Methylaconitate + H2O  (cytosol)
   Genes: prpD

22. 2-methylisocitrate dehydratase (MICITDr_copy1), EC 4.2.1.99
   Cis-2-Methylaconitate + H2O ⇌ Methylisocitrate  (cytosol)
   Genes: Y7U_RS00600

23. 2-methylisocitrate dehydratase (MICITDr_copy2), EC 4.2.1.99
   Cis-2-Methylaconitate + H2O → Methylisocitrate  (cytosol)
   Genes: Y7U_RS00600

24. Methylmalonyl-CoA mutase (MMM)
   Succinyl-CoA → (S)-Methylmalonyl-CoA  (cytosol)
   Genes: Y7U_RS15145

25. Methylmalonyl-CoA decarboxylase (MMCD), EC 4.1.1.9, 4.1.1.41
   H+ + (S)-Methylmalonyl-CoA → CO2 + Propanoyl-CoA  (cytosol)
   Genes: Y7U_RS15155

26. Methylmalonyl-CoA epimerase (MME), EC 5.1.99.1
   (R)-Methylmalonyl-CoA ⇌ (S)-Methylmalonyl-CoA  (cytosol)

27. Methylmalonyl-CoA mutase (MMM2), EC 5.4.99.2
   Succinyl-CoA → (R)-Methylmalonyl-CoA  (cytosol)
   Genes: Y7U_RS15145

28. 3-(3-hydroxy-phenyl)propionate hydroxylase (3HPPPNH), EC 1.14.13.127
   3-(3-hydroxy-phenyl)propionate + H+ + NADH + O2 → 3-(2,3-Dihydroxyphenyl)propanoate + H2O + NAD+  (cytosol)
   Genes: mhpA

29. 2,3-dihydroxypheylpropionate 1,2-dioxygenase (HPPPNDO), EC 1.13.11.16
   3-(2,3-Dihydroxyphenyl)propanoate + O2 → H+ + 2-Hydroxy-6-oxonona-2,4-diene-1,9-dioate  (cytosol)
   Genes: mhpB

30. 2-hydroxy-6-ketonona-2,4-dienedioic acid hydrolase (HKNDDH), EC 3.7.1.14
   H2O + 2-Hydroxy-6-oxonona-2,4-diene-1,9-dioate → H+ + 2-Oxopent-4-enoate + Succinate  (cytosol)
   Genes: Y7U_RS01800

31. Alpha-amylase (AAMYL)
   1,4-alpha-D-glucan → Maltohexaose  (cytosol)
   Genes: Y7U_RS10105

32. Amylomaltase (maltohexaose) (AMALT4), EC 2.4.1.25
   Maltose + Maltohexaose → D-Glucose + Maltoheptaose  (cytosol)
   Genes: malQ

33. D-glucose O-acetyltransferase (GLCATr), EC 2.3.1.79
   Acetyl-CoA + D-Glucose ⇌ 6-Acetyl-D-glucose + CoA  (cytosol)
   Genes: Y7U_RS02360

34. Xylose isomerase (XYLI2), EC 5.3.1.5
   D-Glucose ⇌ D-Fructose  (cytosol)
   Genes: Y7U_RS19310

35. Hexokinase (D-fructose:ATP) (HEX7), EC 2.7.1.1, 2.7.1.4
   ATP + D-Fructose → ADP + D-Fructose 6-phosphate + H+  (cytosol)
   Genes: Y7U_RS02035

36. Allulose 6-phosphate epimerase (ALLULPE), EC 5.1.3.-
   Allulose 6-phosphate ⇌ D-Fructose 6-phosphate  (cytosol)
   Genes: Y7U_RS21250

37. D-fructose 6-phosphate phosphatase (F6PP)
   D-Fructose 6-phosphate + H2O → D-Fructose + Phosphate  (cytosol)
   Genes: Y7U_RS04275

38. Mannitol-1-phosphate 5-dehydrogenase (M1PD), EC 1.1.1.17
   D-Mannitol 1-phosphate + NAD+ ⇌ D-Fructose 6-phosphate + H+ + NADH  (cytosol)
   Genes: Y7U_RS19120

39. Mannose-6-phosphate isomerase (MAN6PI), EC 5.3.1.8
   D-Mannose 6-phosphate ⇌ D-Fructose 6-phosphate  (cytosol)
   Genes: Y7U_RS08455

40. Sorbitol-6-phosphate dehydrogenase (SBTPD), EC 1.1.1.140
   NAD+ + D-Sorbitol 6-phosphate ⇌ D-Fructose 6-phosphate + H+ + NADH  (cytosol)
   Genes: Y7U_RS14060

41. Maltodextrin phosphorylase (maltoheptaose) (MLTP3), EC 2.4.1.1
   Maltoheptaose + Phosphate ⇌ D-Glucose 1-phosphate + Maltohexaose  (cytosol)
   Genes: Y7U_RS20110

42. Maltodextrin phosphorylase (maltopentaose) (MLTP1), EC 2.4.1.1
   Maltopentaose + Phosphate ⇌ D-Glucose 1-phosphate + Maltotetraose  (cytosol)
   Genes: Y7U_RS20110

43. Maltodextrin phosphorylase (maltohexaose) (MLTP2), EC 2.4.1.1
   Maltohexaose + Phosphate ⇌ D-Glucose 1-phosphate + Maltopentaose  (cytosol)
   Genes: Y7U_RS20110

44. Phosphoglucomutase (PGMT), EC 5.4.2.2, 5.4.2.8, 5.4.2.5
   D-Glucose 1-phosphate ⇌ D-Glucose 6-phosphate  (cytosol)
   Genes: Y7U_RS13980 or Y7U_RS03565

45. Fructoselysine phosphate deglycase (FRULYSDG)
   Fructoselysine Phosphate + H2O ⇌ D-Glucose 6-phosphate + L-Lysine  (cytosol)
   Genes: frlB

46. Alpha,alpha-trehalose-phosphate synthase (UDP-forming) (TRE6PS), EC 2.4.1.15
   D-Glucose 6-phosphate + UDPglucose → H+ + Alpha,alpha'-Trehalose 6-phosphate + UDP  (cytosol)
   Genes: Y7U_RS09945

47. Trehalose-6-phosphate hydrolase (TRE6PH), EC 3.2.1.93, 3.2.1.122
   H2O + Alpha,alpha'-Trehalose 6-phosphate → D-Glucose 6-phosphate + D-Glucose  (cytosol)
   Genes: Y7U_RS22045

48. Trehalose-phosphatase (TRE6PP), EC 3.1.3.12
   H2O + Alpha,alpha'-Trehalose 6-phosphate → Phosphate + Trehalose  (cytosol)
   Genes: Y7U_RS09950

49. Alpha,alpha-trehalase (TREH), EC 3.2.1.28
   H2O + Trehalose → 2 D-Glucose  (cytosol)
   Genes: treF

50. UDPglucose--hexose-1-phosphate uridylyltransferase (UGLT), EC 2.7.7.12
   Alpha-D-Galactose 1-phosphate + UDPglucose ⇌ D-Glucose 1-phosphate + UDPgalactose  (cytosol)
   Genes: Y7U_RS03945

51. UDPglucose 4-epimerase (UDPG4E), EC 5.1.3.2
   UDPglucose ⇌ UDPgalactose  (cytosol)
   Genes: Y7U_RS03950

52. Amylomaltase (maltopentaose) (AMALT3), EC 2.4.1.25
   Maltose + Maltopentaose → D-Glucose + Maltohexaose  (cytosol)
   Genes: malQ

53. Maltodextrin glucosidase (maltohexaose) (MLTG4), EC 3.2.1.20
   H2O + Maltohexaose → D-Glucose + Maltopentaose  (cytosol)
   Genes: Y7U_RS02075

54. Maltodextrin glucosidase (maltopentaose) (MLTG3), EC 3.2.1.20, 3.2.1.74
   H2O + Maltopentaose → D-Glucose + Maltotetraose  (cytosol)
   Genes: Y7U_RS02075

55. Amylomaltase (maltotetraose) (AMALT2), EC 2.4.1.25
   Maltose + Maltotetraose → D-Glucose + Maltopentaose  (cytosol)
   Genes: malQ

56. Maltodextrin glucosidase (maltotetraose) (MLTG2)
   H2O + Maltotetraose → D-Glucose + Maltotriose  (cytosol)
   Genes: Y7U_RS02075

57. Amylomaltase (maltotriose) (AMALT1), EC 2.4.1.25
   Maltose + Maltotriose → D-Glucose + Maltotetraose  (cytosol)
   Genes: malQ

58. Maltodextrin glucosidase (maltotriose) (MLTG1), EC 3.2.1.20
   H2O + Maltotriose → D-Glucose + Maltose  (cytosol)
   Genes: Y7U_RS02075

59. Maltose O-acetyltransferase (MALTATr), EC 2.3.1.79
   Acetyl-CoA + Maltose ⇌ Acetyl-maltose + CoA  (cytosol)
   Genes: Y7U_RS02360

60. Maltodextrin glucosidase (maltoheptaose) (MLTG5), EC 3.2.1.20
   H2O + Maltoheptaose → D-Glucose + Maltohexaose  (cytosol)
   Genes: Y7U_RS02075

61. Alpha-amylase (periplasm) (AAMYLpp)
   1,4-alpha-D-glucan → Maltohexaose  (periplasm)
   Genes: malS

62. Arbutin 6-phosphate glucohydrolase (AB6PGH), EC 3.2.1.86
   Arbutin 6-phosphate + H2O → D-Glucose 6-phosphate + Hydroquinone  (cytosol)
   Genes: Y7U_RS15070

63. Arabinose-5-phosphate isomerase (A5PISO), EC 5.3.1.13
   D-Ribulose 5-phosphate ⇌ D-Arabinose 5-phosphate  (cytosol)
   Genes: Y7U_RS16560 or Y7U_RS14075

64. N-acetylmuramate 6-phosphate hydrolase (ACM6PH), EC 4.2.1.126
   N-acetylmuramate 6-phosphate + H2O → N-Acetyl-D-glucosamine 6-phosphate + D-Lactate  (cytosol)
   Genes: Y7U_RS12705

65. N-acetylglucosamine-6-phosphate deacetylase (AGDC), EC 3.5.1.25
   N-Acetyl-D-glucosamine 6-phosphate + H2O → Acetate + D-Glucosamine 6-phosphate  (cytosol)
   Genes: nagA

66. Glucosamine-6-phosphate deaminase (G6PDA), EC 3.5.99.6
   D-Glucosamine 6-phosphate + H2O → D-Fructose 6-phosphate + Ammonium  (cytosol)
   Genes: nagB

67. N-acetylmannosamine 6-phosphate epimerase (AMANAPEr), EC 5.1.3.9
   N-Acetyl-D-mannosamine 6-phosphate ⇌ N-Acetyl-D-glucosamine 6-phosphate  (cytosol)
   Genes: Y7U_RS16695

68. N-Acetylneuraminate lyase (ACNML), EC 4.1.3.3
   N-Acetylneuraminate → N-Acetyl-D-mannosamine + Pyruvate  (cytosol)
   Genes: Y7U_RS16705

69. N-acetyl-D-mannosamine kinase (AMANK), EC 2.7.1.60
   N-Acetyl-D-mannosamine + ATP → N-Acetyl-D-mannosamine 6-phosphate + ADP + H+  (cytosol)
   Genes: Y7U_RS16690

70. Aldehyde dehydrogenase (butanal, NAD) (ALDD4)
   Butanal + H2O + NAD+ → Butyrate (n-C4:0) + 2 H+ + NADH  (cytosol)

71. Acetyl-CoA:butyrate-CoA transferase (BUTCT), EC 2.8.3.8
   Acetyl-CoA + Butyrate (n-C4:0) → Acetate + Butanoyl-CoA  (cytosol)
   Genes: Y7U_RS11630 and Y7U_RS11635

72. Alcohol dehydrogenase (glycerol) (ALCD19), EC 1.1.1.72, 1.1.1.21
   D-Glyceraldehyde + H+ + NADH ⇌ Glycerol + NAD+  (cytosol)
   Genes: Y7U_RS01835

73. Glycerol dehydrogenase (GLYCDx), EC 1.1.1.6
   Glycerol + NAD+ → Dihydroxyacetone + H+ + NADH  (cytosol)
   Genes: gldA

74. Dihydroxyacetone phosphotransferase (DHAPT), EC 2.7.1.121
   Dihydroxyacetone + Phosphoenolpyruvate → Dihydroxyacetone phosphate + Pyruvate  (cytosol)
   Genes: Y7U_RS06255 and Y7U_RS06250 and Y7U_RS06245 and Y7U_RS12640 and Y7U_RS12645

75. Glycerol kinase (GLYK), EC 2.7.1.30
   ATP + Glycerol → ADP + Glycerol 3-phosphate + H+  (cytosol)
   Genes: glpK

76. Glycerol-3-phosphatase (G3PT), EC 3.1.3.2, 3.1.3.21
   Glycerol 3-phosphate + H2O → Glycerol + Phosphate  (cytosol)
   Genes: Y7U_RS04275

77. Aldehyde dehydrogenase (phenylacetaldehyde, NAD) (ALDD19xr_copy1), EC 1.2.1.5, 1.2.1.39
   H2O + NAD+ + Phenylacetaldehyde ⇌ 2 H+ + NADH + Phenylacetic acid  (cytosol)
   Genes: Y7U_RS07285

78. Phenylacetate-CoA ligase (PACCOAL), EC 6.2.1.30
   ATP + CoA + Phenylacetic acid → AMP + Phenylacetyl-CoA + Diphosphate  (cytosol)
   Genes: Y7U_RS07350

79. Ring 1,2-phenylacetyl-CoA epoxidase (NADPH) (PACCOAE)
   H+ + NADPH + O2 + Phenylacetyl-CoA → H2O + NADP+ + Ring 1,2-epoxyphenylacetyl-CoA  (cytosol)
   Genes: paaA and paaB and Y7U_RS07310 and Y7U_RS07315 and Y7U_RS07320

80. Ring 1,2-epoxyphenylacetyl-CoA isomerase (oxepin-CoA forming) (REPHACCOAI)
   Ring 1,2-epoxyphenylacetyl-CoA ⇌ 2-oxepin-2(3H)-ylideneacetyl-CoA  (cytosol)
   Genes: Y7U_RS07330

81. Oxepin-CoA hydrolase/ 3-oxo-5,6-dehydrosuberyl-CoA semialdehyde dehydrogenase (NADP+) (OXCOAHDH)
   2-oxepin-2(3H)-ylideneacetyl-CoA + 2 H2O + NADP+ → 3-oxo-5,6-dehydrosuberyl-CoA + 2 H+ + NADPH  (cytosol)
   Genes: Y7U_RS07295

82. 3-oxo-5,6-dehydrosuberyl-CoA thiolase (OXDHCOAT), EC 2.3.1.223
   3-oxo-5,6-dehydrosuberyl-CoA + CoA → 2,3-dehydroadipyl-CoA + Acetyl-CoA  (cytosol)
   Genes: Y7U_RS07330 and Y7U_RS07345

83. 2,3-dehydroadipyl-CoA hydratase (DHACOAH), EC 4.2.1.17
   2,3-dehydroadipyl-CoA + H2O ⇌ (3S)-3-Hydroxyadipyl-CoA  (cytosol)
   Genes: Y7U_RS07325

84. 3-hydroxyadipyl-CoA dehydrogenase (NAD+) (HADPCOADH3), EC 1.1.1.35, 1.1.1.157
   (3S)-3-Hydroxyadipyl-CoA + NAD+ ⇌ H+ + NADH + 3-Oxoadipyl-CoA  (cytosol)
   Genes: Y7U_RS07335

85. Acetyl-CoA:acetoacetyl-CoA transferase (ACACCT), EC 2.8.3.9, 2.8.3.8
   Acetoacetate + Acetyl-CoA → Acetoacetyl-CoA + Acetate  (cytosol)
   Genes: Y7U_RS11630 and Y7U_RS11635

86. Acetyl-CoA:hexanoate-CoA transferase (HXCT), EC 2.8.3.8
   Acetyl-CoA + Hexanoate (n-C6:0) → Acetate + Hexanoyl-CoA (n-C6:0CoA)  (cytosol)
   Genes: Y7U_RS11630 and Y7U_RS11635

87. Adenosine hydrolase (ADNUC), EC 3.2.2.8, 3.2.2.7, 3.2.2.1
   Adenosine + H2O → Adenine + D-Ribose  (cytosol)
   Genes: Y7U_RS00145

88. Ribokinase (RBK), EC 2.7.1.15
   ATP + D-Ribose → ADP + H+ + Alpha-D-Ribose 5-phosphate  (cytosol)
   Genes: Y7U_RS18290

89. Phosphopentomutase (PPM), EC 5.4.2.7, 5.4.2.2
   Alpha-D-Ribose 1-phosphate ⇌ Alpha-D-Ribose 5-phosphate  (cytosol)
   Genes: Y7U_RS20300 or Y7U_RS22850

90. Ribose 5-phosphate phosphatase (R5PP)
   H2O + Alpha-D-Ribose 5-phosphate → Phosphate + D-Ribose  (cytosol)
   Genes: Y7U_RS04275

91. Aldehyde dehydrogenase (propanal, NADP) (ALDD3y)
   H2O + NADP+ + Propanal → 2 H+ + NADPH + Propionate (n-C3:0)  (cytosol)
   Genes: Y7U_RS19185

92. Allose kinase (ALLK), EC 2.7.1.55
   D-Allose + ATP → ADP + D-Allose 6-phosphate + H+  (cytosol)
   Genes: Y7U_RS21245

93. Allose 6-phosphate isomerase (ALLPI), EC 5.3.1.6
   D-Allose 6-phosphate ⇌ Allulose 6-phosphate  (cytosol)
   Genes: Y7U_RS21275

94. Allantoate amidohydrolase (ALLTAMH), EC 3.5.3.9
   Allantoate + 2 H2O + 2 H+ → CO2 + 2 Ammonium + (-)-Ureidoglycolate  (cytosol)
   Genes: Y7U_RS02640

95. Ureidoglycolate dehydrogenase (URDGLYCD), EC 1.1.1.154, 1.1.1.350
   NAD+ + (-)-Ureidoglycolate → H+ + NADH + Oxalureate  (cytosol)
   Genes: Y7U_RS02645

96. Altronate hydrolase (ALTRH), EC 4.2.1.7
   D-Altronate → 2-Dehydro-3-deoxy-D-gluconate + H2O  (cytosol)
   Genes: Y7U_RS16040

97. 2-dehydro-3-deoxygluconokinase (DDGLK), EC 2.7.1.45, 2.7.1.178
   2-Dehydro-3-deoxy-D-gluconate + ATP → 2-Dehydro-3-deoxy-D-gluconate 6-phosphate + ADP + H+  (cytosol)
   Genes: Y7U_RS19535

98. L-arabinose isomerase (ARAI), EC 5.3.1.4, 5.3.1.5
   L-Arabinose ⇌ L-Ribulose  (cytosol)
   Genes: Y7U_RS00315

99. L-ribulokinase (L-ribulose) (RBK_L1), EC 2.7.1.16
   ATP + L-Ribulose → ADP + H+ + L-Ribulose 5-phosphate  (cytosol)
   Genes: Y7U_RS00320

100. L-ribulose-phosphate 4-epimerase (RBP4E), EC 5.1.3.4
   L-Ribulose 5-phosphate ⇌ D-Xylulose 5-phosphate  (cytosol)
   Genes: araD or araD or araD

101. L-ascorbate 6-phosphate lactonase (ASCBPL), EC 3.1.1.-
   L-ascorbate-6-phosphate + H2O → 3-keto-L-gulonate-6-phosphate + H+  (cytosol)
   Genes: Y7U_RS21810

102. 3-keto-L-gulonate 6-phosphate decarboxylase (KG6PDC), EC 4.1.1.85
   3-keto-L-gulonate-6-phosphate + H+ → CO2 + L-Xylulose 5-phosphate  (cytosol)
   Genes: ulaD or sgbH

103. L-xylulose 5-phosphate 3-epimerase (X5PL3E), EC 5.-.-.-, 5.1.3.22
   L-Xylulose 5-phosphate → L-Ribulose 5-phosphate  (cytosol)
   Genes: Y7U_RS21835

104. Cytidine hydrolase (CYTDH), EC 3.2.2.3, 3.2.2.8
   Cytidine + H2O → Cytosine + D-Ribose  (cytosol)
   Genes: rihB or rihA or Y7U_RS00145

105. 2,3-diaminopropionate amonnia lyase (DAPAL), EC 4.3.1.15
   2,3-diaminopropionate + H2O → 2 Ammonium + Pyruvate  (cytosol)
   Genes: Y7U_RS14915

106. Diacetylchitobiose-6-phosphate hydrolase (DC6PH)
   Diacetylchitobiose-6-phosphate + H2O → N-Acetyl-D-glucosamine 6-phosphate + N-Acetyl-D-glucosamine  (cytosol)
   Genes: Y7U_RS09085

107. 2,5-diketo-D-gluconate reductase (NADH) (DKGLCNR2x)
   2,5-diketo-D-gluconate + H+ + NADH → 5-Dehydro-D-gluconate + NAD+  (cytosol)
   Genes: Y7U_RS19380

108. 5-dehydro-D-gluconate reductase (5DGLCNR), EC 1.1.1.69
   5-Dehydro-D-gluconate + H+ + NADPH ⇌ D-Gluconate + NADP+  (cytosol)
   Genes: Y7U_RS22175

109. Gluconokinase (GNK), EC 2.7.1.12
   ATP + D-Gluconate → 6-Phospho-D-gluconate + ADP + H+  (cytosol)
   Genes: idnK or gntK

110. L-idonate 5-dehydrogenase (IDOND), EC 1.1.1.264, 1.1.1.366
   5-Dehydro-D-gluconate + H+ + NADH ⇌ L-Idonate + NAD+  (cytosol)
   Genes: Y7U_RS22180

111. L-indonate 5-dehydrogenase (NADP) (IDOND2), EC 1.1.1.264
   5-Dehydro-D-gluconate + H+ + NADPH → L-Idonate + NADP+  (cytosol)
   Genes: Y7U_RS22180

112. 2,5-diketo-D-gluconate reductase (NADPH) (DKGLCNR2y), EC 1.1.1.215
   2,5-diketo-D-gluconate + H+ + NADPH → 5-Dehydro-D-gluconate + NADP+  (cytosol)
   Genes: Y7U_RS19380

113. 2,5-diketo-D-gluconate reductase (DKGLCNR1)
   2,5-diketo-D-gluconate + H+ + NADPH → 2-Dehydro-L-gulonate + NADP+  (cytosol)
   Genes: dkgB or dkgA

114. 2-Dehydro-L-gulonate reductase to gluconate (NADH) (2DGULRGx)
   2-Dehydro-L-gulonate + H+ + NADH → D-Gluconate + NAD+  (cytosol)
   Genes: Y7U_RS19380

115. 2-Dehydro-L-gulonate reductase to gluconate (NADPH) (2DGULRGy)
   2-Dehydro-L-gulonate + H+ + NADPH → D-Gluconate + NADP+  (cytosol)
   Genes: Y7U_RS19380

116. 2-dehydro-L-gulonate reductase (NADH) (2DGULRx)
   2-Dehydro-L-gulonate + H+ + NADH → L-Idonate + NAD+  (cytosol)
   Genes: Y7U_RS19380

117. 2-dehydro-L-gulonate reductase (NADPH) (2DGULRy)
   2-Dehydro-L-gulonate + H+ + NADPH → L-Idonate + NADP+  (cytosol)
   Genes: Y7U_RS19380

118. Dihydropteridine reductase (NADH) (DHPTDNRN), EC 1.5.1.34
   6,7-Dihydropteridine + 3 H+ + NADH → NAD+ + 5,6,7,8-tetrahydropteridine  (cytosol)
   Genes: Y7U_RS02995 Closed in the default model.

119. Dihydropteridine reductase (DHPTDNR), EC 1.5.1.34
   6,7-Dihydropteridine + 3 H+ + NADPH → NADP+ + 5,6,7,8-tetrahydropteridine  (cytosol)
   Genes: Y7U_RS02995 Closed in the default model.

120. 2,3 dioxo-L-gulonate reductase (DOGULNR), EC 1.1.1.130
   2,3-Dioxo-L-gulonate + H+ + NADH → 3-Dehydro-L-gulonate + NAD+  (cytosol)
   Genes: Y7U_RS19255

121. 3-keto-L-gulonate kinase (3KGK), EC 2.7.1.53
   3-Dehydro-L-gulonate + ATP → 3-keto-L-gulonate-6-phosphate + ADP + H+  (cytosol)
   Genes: Y7U_RS19230

122. D(-)-tartrate dehydratase (DTARTD), EC 4.2.1.81
   D-tartrate → H2O + Oxaloacetate  (cytosol)
   Genes: Y7U_RS21440

123. Beta-fructofuranosidase (FFSD), EC 3.2.1.26
   H2O + Sucrose 6-phosphate → D-Fructose + D-Glucose 6-phosphate  (cytosol)

124. Cinnamate dioxygenase (CINNDO), EC 1.14.12.19
   Trans-Cinnamate + H+ + NADH + O2 → Cis-3-(3-carboxyethenyl)-3,5-cyclohexadiene-1,2-diol + NAD+  (cytosol)
   Genes: Y7U_RS13230 and Y7U_RS13235 and Y7U_RS13240 and Y7U_RS13250

125. 2,3-dihydroxycinnamate dehydrogenase (DHCIND), EC 1.3.1.87
   Cis-3-(3-carboxyethenyl)-3,5-cyclohexadiene-1,2-diol + NAD+ → 2,3-dihydroxicinnamic acid + H+ + NADH  (cytosol)
   Genes: Y7U_RS13245

126. L-fucose isomerase (FCI), EC 5.3.1.3
   L-Fucose ⇌ L-fuculose  (cytosol)
   Genes: fucI

127. L-fuculokinase (FCLK), EC 2.7.1.51
   ATP + L-fuculose → ADP + L-Fuculose 1-phosphate + H+  (cytosol)
   Genes: Y7U_RS14565

128. Fructose-1-phosphate kinase (FRUK), EC 2.7.1.56
   ATP + D-Fructose 1-phosphate → ADP + D-Fructose 1,6-bisphosphate + H+  (cytosol)
   Genes: fruK

129. Fructoselysine 3-epimerase (FRULYSE)
   Psicoselysine ⇌ Fructoselysine  (cytosol)
   Genes: Y7U_RS20335

130. Fructoselysine Kinase (FRULYSK)
   ATP + Fructoselysine → ADP + Fructoselysine Phosphate + H+  (cytosol)
   Genes: Y7U_RS20330

131. Glycerol-2-phosphate phosphatase (G2PP), EC 3.1.3.19
   Glycerol 2-phosphate + H2O → Glycerol + Phosphate  (cytosol)
   Genes: Y7U_RS13205

132. Glycerol 2-phosphate phosphatase (periplasmic) (G2PPpp), EC 3.1.3.19
   Glycerol 2-phosphate + H2O → Glycerol + Phosphate  (periplasm)
   Genes: aphA

133. Aldose-1-epimerase (GALM2pp), EC 5.1.3.3
   Beta D-Galactose → D-Galactose  (periplasm)
   Genes: galM

134. Galactarate dehydratase (GALCTD), EC 4.2.1.42
   D-Galactarate → 5-Dehydro-4-deoxy-D-glucarate + H2O  (cytosol)
   Genes: garD

135. 5-dehydro-4-deoxyglucarate aldolase (GLCRAL), EC 4.1.2.20
   5-Dehydro-4-deoxy-D-glucarate → 2-Hydroxy-3-oxopropanoate + Pyruvate  (cytosol)
   Genes: Y7U_RS16200

136. Tartronate semialdehyde reductase (TRSARr), EC 1.1.1.60
   2-Hydroxy-3-oxopropanoate + H+ + NADH ⇌ (R)-Glycerate + NAD+  (cytosol)
   Genes: Y7U_RS02610 or garR

137. Hydroxypyruvate isomerase (HPYRI), EC 5.3.1.22
   Hydroxypyruvate ⇌ 2-Hydroxy-3-oxopropanoate  (cytosol)
   Genes: Y7U_RS02605

138. Galactitol-1-phosphate dehydrogenase (GLTPD), EC 1.1.1.251
   Galactitol 1-phosphate + NAD+ ⇌ H+ + NADH + D-Tagatose 6-phosphate  (cytosol)
   Genes: Y7U_RS10915

139. Phosphofructokinase (PFK_2), EC 2.7.1.11, 2.7.1.144, 2.7.1.56
   ATP + D-Tagatose 6-phosphate → ADP + H+ + D-Tagatose 1,6-biphosphate  (cytosol)
   Genes: Y7U_RS17460

140. L-galactonate oxidoreductase (GALCTLO), EC 1.1.1.
   L-Galactonate + NAD+ → H+ + NADH + D-Tagaturonate  (cytosol)
   Genes: Y7U_RS22710

141. Glucuronate isomerase (D-galacturonate) (GUI2), EC 5.3.1.12
   D-Galacturonate ⇌ D-Tagaturonate  (cytosol)
   Genes: Y7U_RS16045

142. Tagaturonate reductase (TAGURr), EC 1.1.1.58
   D-Altronate + NAD+ ⇌ H+ + NADH + D-Tagaturonate  (cytosol)
   Genes: Y7U_RS07990

143. Galactonate dehydratase (GALCTND), EC 4.2.1.140, 4.2.1.6
   D-Galactonate → 2-Dehydro-3-deoxy-D-galactonate + H2O  (cytosol)
   Genes: Y7U_RS18625

144. 2-dehydro-3-deoxygalactonokinase (DDGALK), EC 2.7.1.58, 2.7.1.178
   2-Dehydro-3-deoxy-D-galactonate + ATP → 2-Dehydro-3-deoxy-D-galactonate 6-phosphate + ADP + H+  (cytosol)
   Genes: Y7U_RS18615

145. A-galactosidase (melibiose) (GALS3), EC 3.2.1.22
   H2O + Melibiose → D-Galactose + D-Glucose  (cytosol)
   Genes: Y7U_RS21425

146. Galactokinase (GALKr), EC 2.7.1.6
   ATP + D-Galactose ⇌ ADP + Alpha-D-Galactose 1-phosphate + H+  (cytosol)
   Genes: Y7U_RS10690 or Y7U_RS03940

147. Glucarate dehydratase (GLCRD), EC 4.2.1.40
   D-Glucarate → 5-Dehydro-4-deoxy-D-glucarate + H2O  (cytosol)
   Genes: Y7U_RS14485 or gudD

148. Hydroxypyruvate reductase (NADH) (HPYRRx), EC 1.1.1.26, 1.1.1.29, 1.1.1.81
   H+ + Hydroxypyruvate + NADH → (R)-Glycerate + NAD+  (cytosol)
   Genes: ghrA or Y7U_RS19380

149. Hydroxypyruvate reductase (NADPH) (HPYRRy), EC 1.1.1.79, 1.1.1.81
   H+ + Hydroxypyruvate + NADPH → (R)-Glycerate + NADP+  (cytosol)
   Genes: ghrA or Y7U_RS19380

150. Malate decarboxylating oxidoreductase (decarboxylating) (MALDDH), EC 1.1.1.83
   D-Malate + NAD+ → CO2 + NADH + Pyruvate  (cytosol)
   Genes: Y7U_RS09435

151. D-mannonate hydrolyase (MNNH), EC 4.2.1.8
   D-Mannonate → 2-Dehydro-3-deoxy-D-gluconate + H2O  (cytosol)
   Genes: Y7U_RS22515

152. Glucuronate isomerase (D-glucuronate) (GUI1), EC 5.3.1.12
   D-Glucuronate ⇌ D-Fructuronate  (cytosol)
   Genes: Y7U_RS16045

153. Mannonate oxidoreductase (MANAO), EC 1.1.1.57
   D-Mannonate + NAD+ ⇌ D-Fructuronate + H+ + NADH  (cytosol)
   Genes: Y7U_RS22520

154. Phosphoglycolate phosphatase (PGLYCP), EC 3.1.3.18
   2-Phosphoglycolate + H2O → Glycolate + Phosphate  (cytosol)
   Genes: Y7U_RS20275

155. Glycolate oxidase (GLYCTO3)
   Glycolate + Menaquinone 8 → Glyoxylate + Menaquinol 8  (cytosol)
   Genes: Y7U_RS15460 and glcF and glcE

156. Glycolate oxidase (GLYCTO4)
   2-Demethylmenaquinone 8 + Glycolate → 2-Demethylmenaquinol 8 + Glyoxylate  (cytosol)
   Genes: Y7U_RS15460 and glcF and glcE

157. Glycolate oxidase (GLYCTO2)
   Glycolate + Ubiquinone-8 → Glyoxylate + Ubiquinol-8  (cytosol)
   Genes: Y7U_RS15460 and glcF and glcE

158. 2-Oxobutanoate formate lyase (OBTFL), EC 2.3.1.54
   2-Oxobutanoate + CoA → Formate + Propanoyl-CoA  (cytosol)
   Genes: ((pflA and Y7U_RS04690) and Y7U_RS13460) or (pflA and Y7U_RS04690) or (pflA and Y7U_RS16145)

159. Formyl-CoA Transferase (FORCT), EC 2.8.3.16
   Formyl-CoA(4-) + Oxalate ⇌ Formate + Oxalyl-CoA  (cytosol)
   Genes: Y7U_RS12420

160. Oxalyl-CoA decarboxylase (OXCDC), EC 4.1.1.8
   H+ + Oxalyl-CoA → CO2 + Formyl-CoA(4-)  (cytosol)
   Genes: Y7U_RS12415

161. Phytase (periplasm) (PHYTSpp)
   6 H2O + Myo-Inositol hexakisphosphate → Myo-Inositol + 6 Phosphate  (periplasm)
   Genes: Y7U_RS05095

162. Phenylpropanoate Dioxygenase (PPPNDO), EC 1.14.12.19
   H+ + NADH + O2 + Phenylpropanoate → Cis-3-(3-carboxyethyl)-3,5-cyclohexadiene-1,2-diol + NAD+  (cytosol)
   Genes: Y7U_RS13230 and Y7U_RS13235 and Y7U_RS13240 and Y7U_RS13250

163. 2,3-dihydroxyphenylpropionate dehydrogenase (DHPPD), EC 1.3.1.87
   Cis-3-(3-carboxyethyl)-3,5-cyclohexadiene-1,2-diol + NAD+ → 3-(2,3-Dihydroxyphenyl)propanoate + H+ + NADH  (cytosol)
   Genes: Y7U_RS13245

164. Phosphomannomutase (PMANM), EC 5.4.2.8
   D-Mannose 1-phosphate ⇌ D-Mannose 6-phosphate  (cytosol)
   Genes: Y7U_RS10705

165. Mannose 6-phosphate phosphatase (MN6PP)
   H2O + D-Mannose 6-phosphate → D-Mannose + Phosphate  (cytosol)
   Genes: Y7U_RS04275

166. Hexokinase (D-mannose:ATP) (HEX4), EC 2.7.1.1, 2.7.1.7
   ATP + D-Mannose → ADP + H+ + D-Mannose 6-phosphate  (cytosol)

167. Phosphopentomutase 2 (deoxyribose) (PPM2), EC 5.4.2.7
   2-Deoxy-D-ribose 1-phosphate ⇌ 2-Deoxy-D-ribose 5-phosphate  (cytosol)
   Genes: Y7U_RS22850

168. Deoxyribose-phosphate aldolase (DRPA), EC 4.1.2.4
   2-Deoxy-D-ribose 5-phosphate → Acetaldehyde + Glyceraldehyde 3-phosphate  (cytosol)
   Genes: Y7U_RS22840

169. Ribose 1-phosphokinase (R1PK)
   ATP + Alpha-D-Ribose 1-phosphate → ADP + H+ + D-Ribose 1,5-bisphosphate  (cytosol)

170. Ribose-1,5-bisphosphokinase (R15BPK), EC 2.7.4.23
   ATP + D-Ribose 1,5-bisphosphate → ADP + 5-Phospho-alpha-D-ribose 1-diphosphate  (cytosol)
   Genes: Y7U_RS21295

171. L(+)-tartrate dehydratase (TARTD), EC 4.2.1.32
   L-tartrate → H2O + Oxaloacetate  (cytosol)
   Genes: Y7U_RS15885 and Y7U_RS15890

172. Taurine dioxygenase (TAUDO), EC 1.14.11.17
   2-Oxoglutarate + O2 + Taurine → Aminoacetaldehyde + CO2 + H+ + Sulfite + Succinate  (cytosol)
   Genes: tauD

173. UDPgalactose pyrophosphohydrolase (UDPGALPpp), EC 3.6.1.45
   H2O + UDPgalactose → Alpha-D-Galactose 1-phosphate + 2 H+ + UMP  (periplasm)
   Genes: ushA

174. D-galactose 1-phosphatase (GAL1PPpp), EC 3.1.3.94
   Alpha-D-Galactose 1-phosphate + H2O → D-Galactose + Phosphate  (periplasm)
   Genes: Y7U_RS05215

175. UDP-N-acetyl-D-galactosamine pyrophosphohydrolase (periplasm) (UACGALPpp), EC 3.6.1.45
   H2O + UDP-N-acetyl-D-galactosamine → N-Acetyl-D-galactosamine 1-phosphate + 2 H+ + UMP  (periplasm)
   Genes: ushA

176. N-acetyl-D-galactosamine 1-phosphatase (periplasm) (ACGAL1PPpp), EC 3.1.3.10
   N-Acetyl-D-galactosamine 1-phosphate + H2O → N-Acetyl-D-galactosamine + Phosphate  (periplasm)

177. UDP-N-acetyl-D-glucosamine pyrophosphohydrolase (periplasm) (UACGAMPpp), EC 3.6.1.45
   H2O + UDP-N-acetyl-D-glucosamine → N-Acetyl-D-glucosamine 1-phosphate + 2 H+ + UMP  (periplasm)
   Genes: ushA

178. N-acetyl-D-glucosamine 1-phosphatase (periplasm) (ACGAM1PPpp), EC 3.1.3.10
   N-Acetyl-D-glucosamine 1-phosphate + H2O → N-Acetyl-D-glucosamine + Phosphate  (periplasm)

179. Uridine hydrolase (URIH), EC 3.2.2.3
   H2O + Uridine → D-Ribose + Uracil  (cytosol)
   Genes: rihB or rihA or Y7U_RS00145

180. Ribose 5-phosphate phosphatase (R5PPpp)
   H2O + Alpha-D-Ribose 5-phosphate → Phosphate + D-Ribose  (periplasm)
   Genes: aphA

181. Alpha,alpha-trehalase (periplasm) (TREHpp), EC 3.2.1.28
   H2O + Trehalose → 2 D-Glucose  (periplasm)
   Genes: treA

182. UDPglucose pyrophosphohydrolase (UDPGPpp), EC 3.6.1.8, 3.6.1.45, 3.6.1.9
   H2O + UDPglucose → D-Glucose 1-phosphate + 2 H+ + UMP  (periplasm)
   Genes: ushA

183. UDP-D-glucuronate pyrophosphohydrolase (periplasm) (UGLCURPpp)
   H2O + UDP-D-glucuronate → D-Glucuronate 1-phosphate + 2 H+ + UMP  (periplasm)
   Genes: ushA

184. Glucuronate 1-phosphate phosphatase (periplasm) (GUR1PPpp)
   D-Glucuronate 1-phosphate + H2O → D-Glucuronate + Phosphate  (periplasm)

185. Xylose isomerase (XYLI1), EC 5.3.1.5
   D-Xylose ⇌ D-Xylulose  (cytosol)
   Genes: Y7U_RS19310

186. Xylulokinase (XYLK), EC 2.7.1.17
   ATP + D-Xylulose → ADP + H+ + D-Xylulose 5-phosphate  (cytosol)
   Genes: Y7U_RS00320 or Y7U_RS19315

187. L-rhamnose isomerase (RMI), EC 5.3.1.14
   L-Rhamnose ⇌ L-Rhamnulose  (cytosol)
   Genes: Y7U_RS17530

188. Rhamnulokinase (RMK), EC 2.7.1.5
   ATP + L-Rhamnulose → ADP + H+ + L-Rhamnulose 1-phosphate  (cytosol)
   Genes: rhaB

189. 2-dehydro-D-gluconate reductase (NADH) (2DGLCNRx)
   2-Dehydro-D-gluconate + H+ + NADH → D-Gluconate + NAD+  (cytosol)
   Genes: Y7U_RS19380

190. 2-dehydro-D-gluconate reductase (NADPH) (2DGLCNRy), EC 1.1.1.215
   2-Dehydro-D-gluconate + H+ + NADPH → D-Gluconate + NADP+  (cytosol)
   Genes: Y7U_RS19380

191. Aldehyde dehydrogenase (phenylacetaldehyde, NAD) (ALDD19xr_copy2), EC 1.2.1.5, 1.2.1.39
   H2O + NAD+ + Phenylacetaldehyde → 2 H+ + NADH + Phenylacetic acid  (cytosol)
   Genes: Y7U_RS07285

192. L-fucose isomerase (ARABDI), EC 5.3.1.3
   D Arabinose ⇌ D-Ribulose  (cytosol)
   Genes: fucI

193. B-galactosidase (LACZ), EC 3.2.1.23, 3.2.1.108
   H2O + Lactose → D-Galactose + D-Glucose  (cytosol)
   Genes: lacZ

194. B-galactosidase (LACZpp), EC 3.2.1.23, 3.2.1.108
   H2O + Lactose → D-Galactose + D-Glucose  (periplasm)
   Genes: Y7U_RS11140

195. Lyxose isomerase (LYXI), EC 5.3.1.-
   L-Lyxose → L-Xylulose  (cytosol)
   Genes: Y7U_RS17530

196. L-xylulokinase (XYLK2), EC 2.7.1.53
   ATP + L-Xylulose → ADP + H+ + L-Xylulose 5-phosphate  (cytosol)
   Genes: Y7U_RS00320 or Y7U_RS19230

197. 2-O-alpha-mannosyl-6-phosphate-D-glycerate hydrolase (MANPGH), EC 3.2.1.170
   H2O + 2(alpha-D-Mannosyl-6-phosphate)-D-glycerate → (R)-Glycerate + D-Mannose 6-phosphate  (cytosol)
   Genes: Y7U_RS03800

198. Gamma-glutamyl-gamma aminobutyric acid dehydrogenase (GGGABADr), EC 1.2.1.-
   Gamma-glutamyl-gamma-butyraldehyde + H2O + NADP+ ⇌ Gamma-glutamyl-gamma aminobutyric acid + 2 H+ + NADPH  (cytosol)
   Genes: Y7U_RS06825

199. Gamma-glutamyl-gamma-aminobutyric acid hydrolase (GGGABAH), EC 3.5.1.94
   Gamma-glutamyl-gamma aminobutyric acid + H2O → 4-Aminobutanoate + L-Glutamate  (cytosol)
   Genes: puuD

200. Gamma glutamyl putrescine synthase (GGPTRCS), EC 6.3.1.11
   ATP + L-Glutamate + Putrescine → ADP + Gamma-glutamyl-putrescine + H+ + Phosphate  (cytosol)
   Genes: Y7U_RS06810

201. Gamma glutamyl putrescine oxidase (GGPTRCO)
   Gamma-glutamyl-putrescine + H2O + O2 → Gamma-glutamyl-gamma-butyraldehyde + Hydrogen peroxide + Ammonium  (cytosol)
   Genes: Y7U_RS06830